yybP-ykoY regulon
Streptococcus mutans UA159, RegPrecise 3

Regulator family: RF00080
Regulog: yybP-ykoY - Streptococcaceae
Regulator type: RNA regulatory element
Size: 1 genes in 1 operons
Method: comparative genomics reconstruction; positions are relative to the first gene's start codon

Regulated operons:
Operon atcL
  Element: GAAGATTATCAAGGG... at -145 (score 60.3)
  atcL (SMU.723): Calcium-transporting ATPase (EC 3.6.3.8)
